Drug: Cherry bark extract
KEGG drug D04335
Also called: Brocin (TN)

## Efficacy
- Antitussive, Expectorant

## Classification
- Therapeutic category of drugs in Japan > 2  Agents affecting individual organs > 22  Respiratory organ agents > 224  Antitussives and expectorants > 2241  Phytochemical agents
- Classification of Japanese OTC drugs > Agents for dental and stomatological use > 73 Stomatologic and laryngologic remedies (incl. toche without claims for cough and phlegm)

## Comment
- Component of Brocin codeine (TN)
- Same as: E00011 E00570
- Therapeutic category: 2241
- Product: D04335<JP>

## Cross-references
- CAS: 8000-44-0
- PubChem: 17398058
- » Japanese version   » Back
